Compound: N,N-Didesmethyltamoxifen
KEGG compound C16548

## Properties
Formula: C24H25NO
Exact mass: 343.1936
Mol weight: 343.46

## Reactions
N-Desmethyltamoxifen <=> N,N-Didesmethyltamoxifen (R08272, EC 1.14.14.-)

## Pathways
Drug metabolism - cytochrome P450 (map00982)

## Cross-references
CAS: 80234-20-4
PubChem: 51090877
NIKKAJI: J351.580J
